Target: PLPPR4
Organism: Homo sapiens
Identifier: Q7Z2D5
Protein name: Phospholipid phosphatase-related protein type 4

Regulation collected from pathway and interaction resources:
1. E2F4 (Transcription factor E2F4) regulates transcription of PLPPR4 [HTRIdb; PMID 17531812]

Intercellular roles and location: cell surface, cell surface enzyme, extracellular, intracellular, transmembrane